Organism: Homo sapiens

Regulation collected from pathway and interaction resources:
1. FOXP3 (Forkhead box protein P3) regulates transcription of [this gene product] [HTRIdb; PMID 20554955]
2. GLI2 (Transcription activator GLI2) induces transcription of [this gene product] [ExTRI, NTNU.Curated, SIGNOR, TRRUST, DoRothEA confidence D; PMID 23530031]
3. SP1 (Transcription factor Sp1) induces transcription of [this gene product] [ExTRI, SIGNOR; PMID 23530031]
4. SP3 (Transcription factor Sp3) induces transcription of [this gene product] [SIGNOR; PMID 23530031]
5. SP7 (Transcription factor Sp7) induces transcription of [this gene product] [ExTRI, SIGNOR; PMID 23530031]
6. hsa-miR-762 targets the mRNA of [this gene product] [miRTarBase; PMID 25343121]

Intercellular roles and location: intracellular, plasma membrane, transmembrane

Target: IFITM5
Identifier: A6NNB3
Protein name: Interferon-induced transmembrane protein 5